semaglutide
Type: peptide, approved drug

Targets:
GLP-1 receptor [GLP1R] (agonist, selective; pIC50 9.4; human; PMID 26308095)
GLP-1 receptor [GLP1R] (agonist, selective; pEC50 11.2; human; PMID 26308095)